# yxeD

Organism: Bacillus subtilis 168
Source: DBTBS 4.1

Genes
Genes Synonyms Direction Genome position Function COG ID
yxeD
+ 4066210..4066563

 

Operon evidence: Northern blotting (0.4 kb transcript); downstream gene is on the opposite strand
Reference: Yoshida K, et al. (2000)

Promoters

Binding factor Regulation Location Absolute position Binding seq.(cis-element) Experimental evidence
SigG Promoter -39:+36 4066138..4066212 GACGGAATTTCTTTTCATTCAAGTTGCATGATAATACCGACTCACGTCAATCGATACATGGAGGGATCATTCATG Wang S, et al. (2006): AR, Race-PCR

Terminator

Terminator sequence Absolute position Position from stop codon Free energy [kcal/mol] Downstream of
TAAAAAGCTCAACACAATGCGAGTGTTGAGCTTTTTTTCTTACTGTT
      >>>>>>>>>       <<<<<<<<<
4066574..4066598
11..35
-13.0
yxeD
